L-arginine biosynthesis in Methanococcus maripaludis (strain C6 / ATCC BAA-1332)

Class: Amino-acid biosynthesis

Sub-pathway: L-ornithine and N-acetyl-L-glutamate from L-glutamate and N(2)-acetyl-L-ornithine (cyclic)
Step 1 of 1: Glutamate N-acetyltransferase, gene argJ (MmarC6_1758), UniProt A9AB46, EC 2.3.1.35
  N(2)-acetyl-L-ornithine + L-glutamate = N-acetyl-L-glutamate + L-ornithine [RHEA:15349]
  Location: Cytoplasm
  Evidence for the pathway: by sequence model

Sub-pathway: N(2)-acetyl-L-ornithine from L-glutamate
Step 2 of 4: Acetylglutamate kinase, gene argB (MmarC6_0887), UniProt A9A8M9, EC 2.7.2.8
  N-acetyl-L-glutamate + ATP = N-acetyl-L-glutamyl 5-phosphate + ADP [RHEA:14629]
  Location: Cytoplasm
  Function: Catalyzes the ATP-dependent phosphorylation of N-acetyl-L-glutamate.
  Evidence for the pathway: by sequence model
Step 3 of 4: N-acetyl-gamma-glutamyl-phosphate reductase, gene argC (MmarC6_0836), UniProt A9A8I0, EC 1.2.1.38
  N-acetyl-L-glutamate 5-semialdehyde + phosphate + NADP(+) = N-acetyl-L-glutamyl 5-phosphate + NADPH + H(+) [RHEA:21588]
  Location: Cytoplasm
  Function: Catalyzes the NADPH-dependent reduction of N-acetyl-5-glutamyl phosphate to yield N-acetyl-L-glutamate 5-semialdehyde.
  Evidence for the pathway: by sequence model

Sub-pathway: carbamoyl phosphate from bicarbonate
Step 1 of 1: Carbamoyl phosphate synthase small chain, gene carA (MmarC6_1081), UniProt A9A972, EC 6.3.5.5
  hydrogencarbonate + L-glutamine + 2 ATP + H2O = carbamoyl phosphate + L-glutamate + 2 ADP + phosphate + 2 H(+) [RHEA:18633]
  L-glutamine + H2O = L-glutamate + NH4(+) [RHEA:15889]
  Function: Small subunit of the glutamine-dependent carbamoyl phosphate synthetase (CPSase). CPSase catalyzes the formation of carbamoyl phosphate from the ammonia moiety of glutamine, carbonate, and phosphate donated by ATP, constituting the first step of 2 biosynthetic pathways, one leading to arginine and/or urea and the other to pyrimidine nucleotides. The small subunit (glutamine amidotransferase) binds and cleaves glutamine to supply the large subunit with the substrate ammonia.
  Evidence for the pathway: by sequence model

Sub-pathway: L-arginine from L-ornithine and carbamoyl phosphate
Step 3 of 3: Argininosuccinate lyase, gene argH (MmarC6_0936), UniProt A9A8S8, EC 4.3.2.1
  2-(N(omega)-L-arginino)succinate = fumarate + L-arginine [RHEA:24020]
  Location: Cytoplasm
  Evidence for the pathway: by sequence model
